Left side:
- beta-maltose [β-maltose] (inside): CHEBI:18147; formula C12H22O11, charge 0; SMILES OC[C@H]1O[C@H](O[C@H]2[C@H](O)[C@@H](O)[C@H](O)O[C@@H]2CO)[C@H](O)[C@@H](O)[C@@H]1O
Right side:
- beta-maltose [β-maltose] (outside): CHEBI:18147; formula C12H22O11, charge 0; SMILES OC[C@H]1O[C@H](O[C@H]2[C@H](O)[C@@H](O)[C@H](O)O[C@@H]2CO)[C@H](O)[C@@H](O)[C@@H]1O
Reaction SMILES (left to right): OC[C@H]1O[C@H](O[C@H]2[C@H](O)[C@@H](O)[C@H](O)O[C@@H]2CO)[C@H](O)[C@@H](O)[C@@H]1O>>OC[C@H]1O[C@H](O[C@H]2[C@H](O)[C@@H](O)[C@H](O)O[C@@H]2CO)[C@H](O)[C@@H](O)[C@@H]1O
Status: approved, transport across a membrane, chemically balanced.

Enzymes curated in Swiss-Prot (77 proteins, 69 organisms):
- Escherichia coli (strain K12): lamB, Maltoporin (P02943; experimental; PMID:7824948, PMID:8805519, PMID:9299337)
- Actinobacillus succinogenes (strain ATCC 55618 / DSM 22257 / CCUG 43843 / 130Z): lamB, Maltoporin (A6VL53; by sequence model)
- Aeromonas hydrophila: lamB, Maltoporin (Q8KKH0; by sequence model)
- Aeromonas hydrophila subsp. hydrophila (strain ATCC 7966 / DSM 30187 / BCRC 13018 / CCUG 14551 / JCM 1027 / KCTC 2358 / NCIMB 9240 / NCTC 8049): lamB, Maltoporin (A0KHF6; by sequence model)
- Aeromonas salmonicida: lamB, Maltoporin (Q44287; by sequence model)
- Aeromonas salmonicida (strain A449): lamB1, Maltoporin 1 (A4SNG2; by sequence model); lamB2, Maltoporin 2 (A4SQI9; by sequence model)
- Citrobacter koseri (strain ATCC BAA-895 / CDC 4225-83 / SGSC4696): lamB, Maltoporin (A8AN92; by sequence model)
- Cronobacter sakazakii (strain ATCC BAA-894) (Enterobacter sakazakii): lamB, Maltoporin (A7MPN7; by sequence model)
- Enterobacter sp. (strain 638): lamB, Maltoporin (A4W5F0; by sequence model)
- Escherichia coli (strain 55989 / EAEC): lamB, Maltoporin (B7LAY3; by sequence model)
- Escherichia coli (strain ATCC 8739 / DSM 1576 / NBRC 3972 / NCIMB 8545 / WDCM 00012 / Crooks): lamB, Maltoporin (B1IUL5; by sequence model)
- Escherichia coli (strain K12 / DH10B): lamB, Maltoporin (B1XC35; by sequence model)
- Escherichia coli (strain K12 / MC4100 / BW2952): lamB, Maltoporin (C5A130; by sequence model)
- Escherichia coli (strain SE11): lamB, Maltoporin (B6I5Q0; by sequence model)
- Escherichia coli (strain SMS-3-5 / SECEC): lamB, Maltoporin (B1LPK1; by sequence model)
- Escherichia coli (strain UTI89 / UPEC): lamB, Maltoporin (Q1R3Q0; by sequence model)
- Escherichia coli O127:H6 (strain E2348/69 / EPEC): lamB, Maltoporin (B7UPJ7; by sequence model)
- Escherichia coli O139:H28 (strain E24377A / ETEC): lamB, Maltoporin (A7ZUQ8; by sequence model)
- Escherichia coli O157:H7: lamB, Maltoporin (Q8X5W7; by sequence model)
- Escherichia coli O157:H7 (strain EC4115 / EHEC): lamB, Maltoporin (B5Z177; by sequence model)
- Escherichia coli O17:K52:H18 (strain UMN026 / ExPEC): lamB, Maltoporin (B7NFY0; by sequence model)
- Escherichia coli O1:K1 / APEC: lamB, Maltoporin (A1AIL4; by sequence model)
- Escherichia coli O45:K1 (strain S88 / ExPEC): lamB, Maltoporin (B7MJ27; by sequence model)
- Escherichia coli O6:H1 (strain CFT073 / ATCC 700928 / UPEC): lamB, Maltoporin (Q8CVI4; by sequence model)
- Escherichia coli O6:K15:H31 (strain 536 / UPEC): lamB, Maltoporin (Q0TA25; by sequence model)
- Escherichia coli O7:K1 (strain IAI39 / ExPEC): lamB, Maltoporin (B7NS00; by sequence model)
- Escherichia coli O8 (strain IAI1): lamB, Maltoporin (B7M7U8; by sequence model)
- Escherichia coli O81 (strain ED1a): lamB, Maltoporin (B7N2P4; by sequence model)
- Escherichia coli O9:H4 (strain HS): lamB, Maltoporin (A8A7D6; by sequence model)
- Escherichia fergusonii (strain ATCC 35469 / DSM 13698 / CCUG 18766 / IAM 14443 / JCM 21226 / LMG 7866 / NBRC 102419 / NCTC 12128 / CDC 0568-73): lamB, Maltoporin (B7LL09; by sequence model)
- Hahella chejuensis (strain KCTC 2396): lamB, Maltoporin (Q2SQ17; by sequence model)
- Klebsiella pneumoniae: lamB, Maltoporin (P31242; by sequence model)
- Klebsiella pneumoniae subsp. pneumoniae (strain ATCC 700721 / MGH 78578): lamB1, Maltoporin 1 (A6T5L4; by sequence model); lamB2, Maltoporin 2 (A6TGU6; by sequence model)
- Mannheimia succiniciproducens (strain KCTC 0769BP / MBEL55E): lamB, Maltoporin (Q65QT7; by sequence model)
- Pectobacterium atrosepticum (strain SCRI 1043 / ATCC BAA-672) (Erwinia carotovora subsp. atroseptica): lamB, Maltoporin (Q6D2C3; by sequence model)
- Photobacterium profundum (strain SS9): lamB, Maltoporin (Q6LPY5; by sequence model)
- Photorhabdus laumondii subsp. laumondii (strain DSM 15139 / CIP 105565 / TT01) (Photorhabdus luminescens subsp. laumondii): lamB, Maltoporin (Q7N987; by sequence model)
- Salmonella agona (strain SL483): lamB, Maltoporin (B5F1Q0; by sequence model)
- Salmonella choleraesuis (strain SC-B67): lamB, Maltoporin (Q57GZ6; by sequence model)
- Salmonella dublin (strain CT_02021853): lamB, Maltoporin (B5FQQ5; by sequence model)
- Salmonella enteritidis PT4 (strain P125109): lamB, Maltoporin (B5QYJ4; by sequence model)
- Salmonella gallinarum (strain 287/91 / NCTC 13346): lamB, Maltoporin (B5R7T0; by sequence model)
- Salmonella heidelberg (strain SL476): lamB, Maltoporin (B4TDL4; by sequence model)
- Salmonella newport (strain SL254): lamB, Maltoporin (B4T1S6; by sequence model)
- Salmonella paratyphi A (strain AKU_12601): lamB, Maltoporin (B5BJV4; by sequence model)
- Salmonella paratyphi A (strain ATCC 9150 / SARB42): lamB, Maltoporin (Q5PKZ7; by sequence model)
- Salmonella paratyphi B (strain ATCC BAA-1250 / SPB7): lamB, Maltoporin (A9N1K8; by sequence model)
- Salmonella paratyphi C (strain RKS4594): lamB, Maltoporin (C0Q4D6; by sequence model)
- Salmonella schwarzengrund (strain CVM19633): lamB, Maltoporin (B4TQP9; by sequence model)
- Salmonella typhi: lamB, Maltoporin (Q8Z1T9; by sequence model)
- Salmonella typhimurium (strain LT2 / SGSC1412 / ATCC 700720): lamB, Maltoporin (P26466; by sequence model)
- Serratia proteamaculans (strain 568): lamB, Maltoporin (A8GKC3; by sequence model)
- Shigella flexneri: lamB, Maltoporin (Q83IP5; by sequence model)
- Shigella flexneri serotype 5b (strain 8401): lamB, Maltoporin (Q0SXQ2; by sequence model)
- Shigella sonnei (strain Ss046): lamB, Maltoporin (Q3YUU9; by sequence model)
- Vibrio campbellii (strain ATCC BAA-1116): lamB, Maltoporin (A7N5Q9; by sequence model)
- Vibrio cholerae serotype O1 (strain ATCC 39315 / El Tor Inaba N16961): lamB, Maltoporin (Q56652; by sequence model)
- Vibrio cholerae serotype O1 (strain ATCC 39541 / Classical Ogawa 395 / O395): lamB, Maltoporin (A5F137; by sequence model)
- Vibrio cholerae serotype O1 (strain M66-2): lamB, Maltoporin (C3LWU0; by sequence model)
- Vibrio parahaemolyticus: lamB, Maltoporin (Q56714; by similarity)
- Vibrio parahaemolyticus serotype O3:K6 (strain RIMD 2210633): lamB, Maltoporin (P59494; by sequence model)
- Yersinia enterocolitica: lamB, Maltoporin (Q56850; by similarity)
- Yersinia enterocolitica serotype O:8 / biotype 1B (strain NCTC 13174 / 8081): lamB, Maltoporin (A1JRU8; by sequence model)
- Yersinia pestis: lamB1, Maltoporin 1 (Q8ZAS9; by sequence model); lamB2, Maltoporin 2 (Q8ZHP0; by sequence model)
- Yersinia pestis (strain Pestoides F): lamB1, Maltoporin 1 (A4TH46; by sequence model); lamB2, Maltoporin 2 (A4TIF8; by sequence model)
- Yersinia pestis bv. Antiqua (strain Antiqua): lamB2, Maltoporin 2 (Q1CAY4; by sequence model); lamB1, Maltoporin 1 (Q1CC20; by sequence model)
- Yersinia pestis bv. Antiqua (strain Nepal516): lamB2, Maltoporin 2 (Q1CF51; by sequence model); lamB1, Maltoporin 1 (Q1CNR7; by sequence model)
- Yersinia pseudotuberculosis serotype I (strain IP32953): lamB1, Maltoporin 1 (Q664X6; by sequence model); lamB2, Maltoporin 2 (Q666Z8; by sequence model)
- Yersinia pseudotuberculosis serotype O:1b (strain IP 31758): lamB1, Maltoporin 1 (A7FDH5; by sequence model); lamB2, Maltoporin 2 (A7FF76; by sequence model)

Literature: PMID:9299337

These participants make up RHEA:29731: beta-maltose(in) = beta-maltose(out)
Cross-references: EcoCyc RXN0-1741; MetaCyc RXN0-1741
Specific form of: D-maltose(in) = D-maltose(out) (RHEA:33171)
